4-deoxy-4-sulfo-D-erythrose ketose-aldose isomerase
KEGG reaction R13008

Equation
4-Deoxy-4-sulfo-D-erythrose <=> 4-Deoxy-4-sulfo-D-erythrulose

Compounds
- 4-Deoxy-4-sulfo-D-erythrose (C22510, C4H8O6S)
- 4-Deoxy-4-sulfo-D-erythrulose (C22511, C4H8O6S)

Substrate-product pairs
- 4-Deoxy-4-sulfo-D-erythrose / 4-Deoxy-4-sulfo-D-erythrulose (RC00541)

Pathways
- Sulfoquinovose metabolism (map00566)
- Metabolic pathways (map01100)

Modules
- Sulfoquinovose degradation, beta-sulfoquinovose => isethionate (M01052)

Enzymes
- 4-deoxy-4-sulfo-D-erythrose isomerase (EC 5.3.1.37)

Orthologs
- 4-deoxy-4-sulfo-D-erythrose isomerase (sqwI, K28646)
